Juggernaut of Adaptive Metabolism in Cancers: Implications and Therapeutic Targets
The Juggernaut of Adaptive Metabolism in Cancers: Implications and Therapeutic Targets. Samson Mathews Samuel, et al. Cancers (Basel). 2022 Nov;14(21):5202. PMC9658988, F1

Schematic (A) indicates the altered glucose metabolism (Warburg effect) under the effect of glucose in cancer cells. While several of the glycolytic intermediates replenish precursor molecules for macromolecular biosynthesis in the rapidly growing tumor, alterations in the expression and function of metabolic enzymes have been shown favor cancer progression in several ways. Several pharmacological agents, naturally occurring compounds, and small-molecule inhibitors (B) effectively block the tumorigenic ability of the target enzymes and metabolic pathways. However, the cancer cell can adapt to utilize glutamine metabolism as an alternate pathway to derive cellular energy and maintain the supply of precursors for macromolecular biosynthesis. The black and brown arrows indicate the pathway and flow of components involved in the pathway. The green arrows indicate how glycolytic intermediates can act as precursor molecules for the biosynthesis of various macromolecules. The red ‘x’ marks indicate how inhibiting glucose metabolism in cancer cells shuts off the supply of precursor molecules for macromolecular biosynthesis. The red dotted arrows indicate the inhibitory nature of the pharmacological agents, naturally occurring compounds, and small-molecule inhibitors on the target enzymes/proteins. The purple arrows alternate/adaptive metabolic pathways that support growth and proliferation of cancer cells. HK = Hexokinase, PHI = Phospho-hexose isomerase, PFK = Phosphofructokinase, ALDO = Aldolase, TPI = Triose-phosphate isomerase, GAPDH = Glyceraldehyde phosphate dehydrogenase, PGK = Phosphoglycerate kinase, PGM = Phosphoglycerate mutase, ENO = Enolase, PK = Pyruvate kinase, LDH = Lactate dehydrogenase, PDH = Pyruvate dehydrogenase, GLUT = Glucose transporter, MCT = Monocarboxylate transporter, SLC = Solute carrier transporter. Created with BioRender.com.
